Glycan: (Glc)3 (GlcNAc)2 (Man)7 (PP-Dol)1
KEGG glycan G11941

## Properties
* Mass: 2027.8 (PP-Dol)
* Composition: (Glc)3 (GlcNAc)2 (Man)7 (PP-Dol)1

## Cross-references
* CCSD
* GlyTouCan: G24769QK
* JCGGDB: JCGG-STR019450
